Kinetic measurements of one enzymatic reaction
Homo sapiens: estrone sulfotransferase (EC 2.8.2.4).
  forward direction; rate law Allosteric feedback inhibition; recombinant; pH 7, 37 °C; Ki(Estradiol-17beta) 1.11e-06 ± 4e-08 M, Vmax 6.2e-07 ± 4.833e-08 mol s^-1 g^-1, concentration(unknown compound) 0.0006 to 0.004 mg/ml, concentration(Estradiol-17beta) 5e-07 to 5e-05 M, Km(Estradiol-17beta) 3e-07 ± 9e-08 M, Vmax/Km(Estradiol-17beta) 2.067 l g^-1 s^-1, concentration(3'-Phosphoadenylyl sulfate) 2e-05 M
Homo sapiens: estrone sulfotransferase (EC 2.8.2.4), SULT1E1 (P49888). Source: Site-directed mutagenesis of the substrate-binding cleft of human estrogen sulfotransferase (PMID 11006110).
  forward direction; tissue liver; rate law Michaelis-Menten; recombinant; pH 7, 37 °C; concentration(unknown compound) 0.0006 to 0.004 mg/ml, Km(3'-Phosphoadenylyl sulfate) 4.6e-07 ± 1.1e-07 M, concentration(3'-Phosphoadenylyl sulfate) 1e-06 to 5e-05 M, Vmax/Km(3'-Phosphoadenylyl sulfate) 1.4 l g^-1 s^-1, concentration(Estradiol-17beta) 7.5e-07 M, Vmax 6.44e-07 ± 1.717e-08 mol s^-1 g^-1
  forward direction; tissue liver
Homo sapiens: estrone sulfotransferase (EC 2.8.2.4), SULT1E1 (P49888). Source: Crystal structure of the human estrogen sulfotransferase-PAPS complex: evidence for catalytic role of Ser137 in the sulfuryl transfer reaction (PMID 11884392).
  forward direction; tissue liver
  forward direction; tissue liver; rate law Michaelis-Menten; recombinant; pH 7.9, 37 °C; kcat 0.02 ± 0.004 s^-1, Km(3'-Phosphoadenylyl sulfate) 6.6e-07 ± 2e-07 M
Homo sapiens: estrone sulfotransferase (EC 2.8.2.4), SULT1E1 (P49888). Source: Bacterial expression and characterization of a cDNA for human liver estrogen sulfotransferase (PMID 7779757).
  forward direction; tissue liver; recombinant; pH 7.5, 37 °C; concentration(3'-Phosphoadenylyl sulfate) 0 to 2.5e-05 M, Km(3'-Phosphoadenylyl sulfate) 5e-07 M, specific enz. activity 1.017e-08 mol s^-1 g^-1, concentration(Estradiol-17beta) 2e-08 M
Mus musculus: alcohol sulfotransferase (EC 2.8.2.2), Sult2b1 (O35400). Source: Mouse steroid sulfotransferases: substrate specificity and preliminary X-ray crystallographic analysis (PMID 9484797).
  forward direction; tissue liver; rate law Michaelis-Menten; recombinant; pH 7.9, 37 °C; concentration(Estradiol-17beta) 5e-06 to 5e-05 M, concentration(unknown compound) 0.17 mg/ml, concentration(3'-Phosphoadenylyl sulfate) 0.1 M, Km(Estradiol-17beta) 7.9e-06 ± 3e-06 M, Vmax 0.0036 ± 0.0004 mol s^-1 mol^-1
Mus musculus: estrone sulfotransferase (EC 2.8.2.4), Sult1e1 (P49891). Source: Mouse steroid sulfotransferases: substrate specificity and preliminary X-ray crystallographic analysis (PMID 9484797).
  forward direction; tissue testis; rate law Michaelis-Menten; recombinant; pH 7.9, 37 °C; concentration(unknown compound) 0.01 mg/ml, concentration(Estradiol-17beta) 8.8e-08 to 1.32e-06 M, Vmax 0.0029 ± 0.0002833 mol s^-1 mol^-1, concentration(3'-Phosphoadenylyl sulfate) 0.1 M, Km(Estradiol-17beta) 2.8e-07 ± 1.3e-07 M
Mus musculus: estrone sulfotransferase (EC 2.8.2.4), Sult1e1 (P49891). Source: The sulfuryl transfer mechanism. Crystal structure of a vanadate complex of estrogen sulfotransferase and mutational analysis (PMID 9765259).
  forward direction; rate law Michaelis-Menten; recombinant; pH 8; kcat/Km(Estradiol-17beta) 1.3e+06 M^-1 s^-1, Km(Estradiol-17beta) 1.75e-08 M, concentration(3'-Phosphoadenylyl sulfate) 0.0001 M, concentration(Estradiol-17beta) 3.45e-09 to 5.069e-07 M, kcat 0.0235 s^-1
  forward direction
  forward direction; rate law Michaelis-Menten; recombinant; pH 8; concentration(3'-Phosphoadenylyl sulfate) 1.95e-08 to 1e-05 M, concentration(Estradiol-17beta) 1e-06 M, Km(3'-Phosphoadenylyl sulfate) 3e-07 M, kcat 0.0235 s^-1
  forward direction; inhibited by Vanadate; rate law Competitive inhibition; recombinant; pH 8; concentration(3'-Phosphoadenylyl sulfate) 1.95e-08 to 1e-05 M, Ki(Vanadate) 0.001 M, concentration(Vanadate) 0.001 to 0.02 M

Reaction: 3'-Phosphoadenylyl sulfate + Estradiol-17beta <-> Adenosine 3',5'-bisphosphate + Estradiol-17beta 3-sulfate (SABIO-RK)
Pathways: Steroid hormone biosynthesis
KEGG Reaction: R00535